PP2A as a promoter of carcinogenesis
PP2A: The Wolf in Sheep’s Clothing?. Maeve Kiely, et al. Cancers (Basel). 2015 Jun;7(2):648-669. PMC4491676, F3

PP2A as a promoter of carcinogenesis. The PP2A holoenzymes containing B55α and B55δ play a positive regulatory role in the MAP kinase pathway through direct dephosphorylation of RAF1 on Ser259. The PP2A holoenzyme containing B55α also dephophorylates KSR1 on Ser392 and RAF on Ser295 to activate ERK [,]. Inhibition of PP2A by Cantharidin promotes apoptosis in cancer cells by mediating the prolonged phosphorylation of I κ B kinase α (IKK) and activation of NFκB []. Cantharidin also induces apoptosis by blocking PP2A mediated activation of the MAP kinase pathway [,]. Inhibition of PP2A using okadaic acid increases the sensitivity of breast cancer cells to the drug lapatinib which has an anti-proliferative effect on cells [].

Possible Homo sapiens genes, matched automatically to the figure's text: AIMP2, KRAS, HRAS, NRAS, PTPA, ZHX2, ARAF, BRAF, RAF1, MINK1, MAP2K7, MAP2K1, MAP2K2, EPHB2, MAPK1, MAPK3, CRK, MAPK14, GRAP2, AHSA1, POLDIP2, MAPK11, MAPK12, MAPK13, CHUK, IKBKB, IKBKG, IKBKE, TBK1, MAPK8, MAPK9, MAPK10, NFKB1, RELA, RELB, REL, NFKB2
